A KEGG ortholog group

[Functional classification]
KEGG Orthology (KO) > Brite Hierarchies > Protein families: genetic information processing > Transcription machinery
KEGG Orthology (KO) > Brite Hierarchies > Protein families: genetic information processing > Chromosome and associated proteins
Transcription machinery > Eukaryotic type > RNA polymerase II system > Coactivators > SAGA/TFTC/STAGA complex
Chromosome and associated proteins > Eukaryotic type > Histone modification proteins > HAT complexes > STAGA complex

The ortholog described above: transcriptional adapter 1
KEGG ortholog K11317
Symbol: TADA1, STAF42

[Genes in model organisms]
Homo sapiens (human): TADA1
Mus musculus (house mouse): Tada1
Drosophila melanogaster (fruit fly): Ada1-1, Ada1-2
Rattus norvegicus (rat): Tada1
Danio rerio (zebrafish): tada1

[References]
Gamper AM and Roeder RG. Multivalent binding of p53 to the STAGA complex mediates coactivator recruitment after UV damage. Mol Cell Biol 28:2517-27 (2008) doi:10.1128/MCB.01461-07
